Organism: Bdellovibrio bacteriovorus (strain ATCC 15356 / DSM 50701 / NCIMB 9529 / HD100)

Member: Bifunctional protein FolD, gene folD (Bd3295), UniProt Q6MI74, EC 1.5.1.5, 3.5.4.9
  (6R)-5,10-methylene-5,6,7,8-tetrahydrofolate + NADP(+) = (6R)-5,10-methenyltetrahydrofolate + NADPH [RHEA:22812]
  (6R)-5,10-methenyltetrahydrofolate + H2O = (6R)-10-formyltetrahydrofolate + H(+) [RHEA:23700]
  Function: Catalyzes the oxidation of 5,10-methylenetetrahydrofolate to 5,10-methenyltetrahydrofolate and then the hydrolysis of 5,10-methenyltetrahydrofolate to 10-formyltetrahydrofolate.
  Evidence for the pathway: by sequence model
Member: Serine hydroxymethyltransferase, gene glyA (Bd2007), UniProt Q6MLK1, EC 2.1.2.1
  (6R)-5,10-methylene-5,6,7,8-tetrahydrofolate + glycine + H2O = (6S)-5,6,7,8-tetrahydrofolate + L-serine [RHEA:15481]
  Cofactors: pyridoxal 5'-phosphate
  Location: Cytoplasm
  Function: Catalyzes the reversible interconversion of serine and glycine with tetrahydrofolate (THF) serving as the one-carbon carrier. This reaction serves as the major source of one-carbon groups required for the biosynthesis of purines, thymidylate, methionine, and other important biomolecules. Also exhibits THF-independent aldolase activity toward beta-hydroxyamino acids, producing glycine and aldehydes, via a retro-aldol mechanism.
  Evidence for the pathway: by sequence model

Pathway: tetrahydrofolate interconversion (one-carbon metabolism) in Bdellovibrio bacteriovorus (strain ATCC 15356 / DSM 50701 / NCIMB 9529 / HD100).
